PRKAG3: pathway-derived functional interactions
Reactome functional interaction network. Organism: Homo sapiens.

- PRKAG3 acts on [catalysis, same complex, shared input] ATG101, ATG13, RB1CC1, ULK1.
- PRKAG3 acts on [catalysis, same complex] PRKAA2.
- PRKAG3 acts on [catalysis] AMBRA1, ATG14, BECN1, DYNLL1, DYNLL2, HSPA8, LAMTOR1, LAMTOR2, LAMTOR3, LAMTOR4, LAMTOR5, MLST8, MTOR, PIK3C3, PIK3R4, PLIN2, PLIN3, PPARGC1A, RHEB, RPTOR, RRAGA, RRAGB, RRAGC, RRAGD, SLC38A9, TBC1D1, TP53, TSC1, TSC2.
- PRKAG3 is acted on by [catalysis] CAB39, CAB39L, CAMKK2, PPM1A, STK11, STRADA, STRADB.
- PRKAG3 is functionally linked, without direction, to [catalysis, inhibition] MAPT.
- PRKAG3 is functionally linked, without direction, to [same complex, shared input] SESN1, SESN2.
- PRKAG3 is functionally linked, without direction, to [same complex] PRKAA1, PRKAB1, PRKAB2.
- PRKAG3 is functionally linked, without direction, to [same reaction] CALM3.